MNXR132505: dihydrolipoyl dehydrogenase

Reaction: NADH + Oxidized N-alpha-(D,L-1,2-dithiolane-3-pentanoyl)-N-[Tris(hydroxymethyl)methyl] butanamide = N-gamma-(D,L-1,2-dithiolane-3-pentanoyl)-N-[Tris(hydroxymethyl)methyl] butanamide + NAD(+)
Not balanced or not checked.
Compounds:
- NADH (MNXM10; chebi:57945), C21H27N7O14P2, charge -2, SMILES NC(=O)C1=CN([C@@H]2O[C@H](COP(=O)([O-])OP(=O)([O-])OC[C@H]3O[C@@H](N4C=NC5=C4N=CN=C5N)[C@H](O)[C@@H]3O)[C@@H](O)[C@H]2O)C=CC1
- Oxidized N-alpha-(D,L-1,2-dithiolane-3-pentanoyl)-N-[Tris(hydroxymethyl)methyl] butanamide (MNXM168749; sabiorkM:29659)
- N-gamma-(D,L-1,2-dithiolane-3-pentanoyl)-N-[Tris(hydroxymethyl)methyl] butanamide (MNXM168561; sabiorkM:29660)
- NAD(+) (MNXM8; chebi:57540), C21H26N7O14P2, charge -1, SMILES NC(=O)C1=CC=C[N+]([C@@H]2O[C@H](COP(=O)([O-])OP(=O)([O-])OC[C@H]3O[C@@H](N4C=NC5=C4N=CN=C5N)[C@H](O)[C@@H]3O)[C@@H](O)[C@H]2O)=C1
EC numbers: 1.8.1.4 (dihydrolipoyl dehydrogenase)

The same reaction in each source database:
- SABIO-RK 13967: NAD+ + N-gamma-(D,L-1,2-dithiolane-3-pentanoyl)-N-[Tris(hydroxymethyl)methyl] butanamide = NADH + H+ + Oxidized N-alpha-(D,L-1,2-dithiolane-3-pentanoyl)-N-[Tris(hydroxymethyl)methyl] butanamide
